# Npy5r
Organism: Mus musculus
Protein name: Neuropeptide Y receptor type 5

Ligands in cell-cell communication lists:
Npy (Pro-neuropeptide Y): listed by Baccin 2020, Cain 2020, CellChatDB v2, CellTalkDB, ConnectomeDB2025, LIANA mouse consensus, NeuronChatDB, NicheNet v1, OmniPath ligrecextra, Skelly 2018; NPY signalling; secreted signaling; KEGG: mmu04080; Neuropeptide; inferred from the human pair; stimulation; secreted ligand; curators' verdict: not expressed; PMID 15583821, 15966750, 8824284, 12007534, 12417094, 11825645
Pyy (Peptide YY): listed by Baccin 2020, Cain 2020, CellChatDB v2, CellTalkDB, ConnectomeDB2025, LIANA mouse consensus, NicheNet v1, Skelly 2018, Yuzwa 2016; NPY signalling; secreted signaling; KEGG: mmu04080; inferred from the human pair; secreted ligand; curators' verdict: not expressed; PMID 11825645, 12665544
Ppy (Pancreatic polypeptide prohormone): listed by Baccin 2020, Cain 2020, CellChatDB v2, ConnectomeDB2025, LIANA mouse consensus, NicheNet v1, OmniPath ligrecextra, Skelly 2018; NPY signalling; secreted signaling; KEGG: mmu04080; inferred from the human pair; stimulation; secreted ligand; curators' verdict: not expressed; PMID 8824284
Agt (Angiotensinogen): listed by NicheNet v1; predicted
Anxa1 (Annexin A1): listed by NicheNet v1; predicted
Apln (Apelin): listed by NicheNet v1; predicted
App (Amyloid-beta precursor protein): listed by NicheNet v1; predicted
C3 (Complement C3): listed by NicheNet v1; predicted
Ccl19 (C-C motif chemokine 19): listed by NicheNet v1; predicted
Ccl20 (C-C motif chemokine 20): listed by NicheNet v1; predicted
Ccl21a (C-C motif chemokine 21a): listed by NicheNet v1; predicted
Ccl25 (C-C motif chemokine 25): listed by NicheNet v1; predicted
Ccl28 (C-C motif chemokine 28): listed by NicheNet v1; predicted
Ccl5 (C-C motif chemokine 5): listed by NicheNet v1; predicted
Cort (Cortistatin): listed by NicheNet v1; predicted
Cxcl1 (Growth-regulated alpha protein): listed by NicheNet v1; predicted
Cxcl10 (C-X-C motif chemokine 10): listed by NicheNet v1; predicted
Cxcl11 (C-X-C motif chemokine 11): listed by NicheNet v1; predicted
Cxcl12 (Stromal cell-derived factor 1): listed by NicheNet v1; predicted
Cxcl13 (C-X-C motif chemokine 13): listed by NicheNet v1; predicted
Cxcl16 (C-X-C motif chemokine 16): listed by NicheNet v1; predicted
Cxcl2 (C-X-C motif chemokine 2): listed by NicheNet v1; predicted
Cxcl5 (C-X-C motif chemokine 5): listed by NicheNet v1; predicted
Cxcl9 (C-X-C motif chemokine 9): listed by NicheNet v1; predicted
Gal (Galanin peptides): listed by NicheNet v1; predicted
Gm13306: listed by NicheNet v1; predicted
H3BK86: listed by OmniPath ligrecextra; stimulation; PMID 11825645, 12665544
Hc: listed by NicheNet v1; predicted
Hebp1 (Heme-binding protein 1): listed by NicheNet v1; predicted
Insl5 (Insulin-like peptide INSL5): listed by NicheNet v1; predicted
Kng1 (Kininogen-1): listed by NicheNet v1; predicted
Nms (Neuromedin-S): listed by NicheNet v1; predicted
Nmu (Neuromedin-U): listed by NicheNet v1; predicted
Npb (Neuropeptide B): listed by NicheNet v1; predicted
Npw: listed by NicheNet v1; predicted
Pdyn (Proenkephalin-B): listed by NicheNet v1; predicted
Penk (Proenkephalin-A): listed by NicheNet v1; predicted
Pf4 (Platelet factor 4): listed by NicheNet v1; predicted
Pmch (Pro-MCH): listed by NicheNet v1; predicted
Pnoc (Prepronociceptin): listed by NicheNet v1; predicted
Pomc (Pro-opiomelanocortin): listed by NicheNet v1; predicted
Ppbp: listed by NicheNet v1; predicted
Rln3 (Relaxin-3): listed by NicheNet v1; predicted
Saa1 (Serum amyloid A-1 protein): listed by NicheNet v1; predicted
Sst (Somatostatin): listed by NicheNet v1; predicted